MIBiG BGC0001219: shanorellin

Organism: Chaetomium globosum CBS 148.51 (NCBI taxon 306901)
Biosynthetic class: PKS
Locus: CH408034.1, positions 1404647-1428146
Annotation: completeness unknown, quality questionable.

Compounds
- shanorellin: C9H10O4, 182.0579 Da; SMILES CC1=C(C(=O)C(=O)C(=C1O)C)CO; database ids pubchem:89778

Genes, in cluster order
- CHGG_08793 (EAQ84779.1): hypothetical protein. predicted role: biosynthetic, additional; domain order SAT - PKS_KS(Iterative-KS) - PKS_DH - PP-binding - cMT
- CHGG_08794 (EAQ84780.1): hypothetical protein. predicted role: biosynthetic, additional; domains p450
- CHGG_08795 (EAQ84781.1): hypothetical protein
- CHGG_08796 (EAQ84782.1): hypothetical protein
- CHGG_08797 (EAQ84783.1): hypothetical protein
- CHGG_08798 (EAQ84784.1): hypothetical protein. predicted role: other
- CHGG_08799 (EAQ84785.1): hypothetical protein

References: doi:10.1039/C4MD00352G